LKB1-STRAD-MO25 serine/threonine protein kinase complex
Organism: Drosophila melanogaster
Complex Portal accession: CPX-9064

Directly phosphorylates adenosine monophosphate-activated protein kinase (AMPK) family members on the T-loop thereby activating them. May play a role in cell polarity.

Gene Ontology: protein serine/threonine kinase activity (GO:0004674); serine/threonine protein kinase complex (GO:1902554)

Components:
- Stlk (STE20-related kinase adapter protein stlk, UniProt P83098)
- Mo25 (Protein Mo25, UniProt P91891)
- Lkb1 (UniProt Q8T9L5)

EC: 2.7.11.1
Rhea reactions: RHEA:17989, RHEA:46608
Evidence: biological system reconstruction evidence based on inference from background scientific knowledge used in manual assertion (ECO:0005547)
References: PMID 36899949